daidzein
Mus musculus, Comparative Toxicogenomics Database, MeSH C004742

Daidzein affects the expression of mRNA:
- Bax, Bcl2, Casp3, Gfap, Hmox1, Iba1, Keap1, Nfe2l2 (PMID 39425453)
- Bub1b, Csnk2a2, Dedd, Ercc5, Fermt2 (PMID 15721199)

Daidzein results in decreased activity of protein:
- Cyp1a1, Cyp1a2, Cyp1b1, Cyp2a4, Cyp2c29, Cyp2d22, Cyp2e1, Cyp3a11 (PMID 18420780)
- Nos2 (PMID 11308324)

Daidzein results in increased activity of protein:
- Esr1, Esr2 (PMID 19495926)
- Ahr (PMID 17869316)
- Rac1 (PMID 24859791)

Daidzein results in increased expression of protein:
- Esr2 (PMID 27634370)
- Il4 (PMID 16108819)
- Sod2 (PMID 23526725)
- Tgm2 (PMID 24859791)

Daidzein results in increased expression of mRNA:
- Fabp4 (PMID 30920877)
- Il4 (PMID 16108819)
- Tgm2 (PMID 24859791)
- Tyr (PMID 21071833)

Daidzein affects the expression of protein:
- Gfap, Iba1, Mpo, Nfe2l2 (PMID 39425453)

Daidzein binds to protein:
- Esr1, Esr2 (PMID 19913605)

Daidzein results in increased phosphorylation of protein:
- Mapk1, Mapk3 (PMID 24859791)

Daidzein affects the cleavage of protein:
- Casp3 (PMID 39425453)

Daidzein affects the activity of protein:
- Cat (PMID 39425453)

Interactions in context:
- ABCG2 protein affects the transport of daidzein (PMID 18322075)
- daidzein binds to and results in increased activity of AHR protein (PMID 14644660)
- [Genistein co-treated with daidzein] inhibits the reaction [Tetradecanoylphorbol Acetate results in decreased activity of CAT protein] (PMID 22981962)
- daidzein inhibits the reaction [Lipopolysaccharides results in increased expression of CD40 protein] (PMID 21945492)
- daidzein inhibits the reaction [Lipopolysaccharides results in increased expression of CD80 protein] (PMID 21945492)
- daidzein inhibits the reaction [Lipopolysaccharides results in increased expression of CD86 protein] (PMID 21945492)
- 2-chloro-5-nitrobenzanilide inhibits the reaction [daidzein results in increased expression of FABP4 mRNA] (PMID 30920877)
- daidzein inhibits the reaction [Estradiol results in increased expression of FOS mRNA] (PMID 11473722)
- daidzein inhibits the reaction [Lipopolysaccharides results in increased expression of H2-AB1 protein] (PMID 21945492)
- daidzein inhibits the reaction [Lipopolysaccharides results in increased expression of IL12A mRNA] (PMID 21945492)
- daidzein inhibits the reaction [Lipopolysaccharides results in increased expression of IL12B mRNA] (PMID 21945492)
- daidzein inhibits the reaction [Lipopolysaccharides results in increased expression of IL12B protein] (PMID 21945492)
- daidzein promotes the reaction [[Tetradecanoylphorbol Acetate co-treated with Ionomycin] results in increased expression of IL17A mRNA] (PMID 25583575)
- daidzein inhibits the reaction [Estradiol results in increased expression of IL1A mRNA] (PMID 11473722)
- [Genistein co-treated with daidzein] inhibits the reaction [Tetradecanoylphorbol Acetate results in increased expression of IL1B protein] (PMID 22981962)
- daidzein inhibits the reaction [Lipopolysaccharides results in increased expression of IL6 mRNA] (PMID 21945492, 21972936)
- daidzein inhibits the reaction [Lipopolysaccharides results in increased expression of IL6 protein] (PMID 21945492, 21972936)
- daidzein inhibits the reaction [Lipopolysaccharides results in increased secretion of IL6 protein] (PMID 21972936)
- [Genistein co-treated with daidzein] inhibits the reaction [Tetradecanoylphorbol Acetate results in increased expression of IL6 protein] (PMID 22981962)
- daidzein inhibits the reaction [Lipopolysaccharides results in increased localization of NFKB1 protein] (PMID 21972936)
- daidzein inhibits the reaction [Lipopolysaccharides results in increased degradation of NFKBIA protein] (PMID 21972936)
- daidzein inhibits the reaction [Lipopolysaccharides results in increased expression of NOS2 mRNA] (PMID 11308324, 18274639)
- daidzein inhibits the reaction [Lipopolysaccharides results in increased expression of NOS2 protein] (PMID 11308324, 18274639)
- daidzein binds to and results in decreased activity of NR1I2 protein (PMID 33049310)
- daidzein inhibits the reaction [Lipopolysaccharides results in increased expression of PTGS2 mRNA] (PMID 21341175)
- daidzein inhibits the reaction [Lipopolysaccharides results in increased expression of PTGS2 protein] (PMID 21341175)
- daidzein inhibits the reaction [Lipopolysaccharides affects the localization of and results in increased activity of RELA protein] (PMID 18274639)
- Fulvestrant inhibits the reaction [daidzein results in increased expression of SOD2 protein] (PMID 23526725)
- SOD2 protein affects the susceptibility to daidzein (PMID 23526725)
- daidzein inhibits the reaction [Lipopolysaccharides affects the localization of and results in increased activity of STAT1 protein alternative form] (PMID 18274639)
- daidzein inhibits the reaction [Lipopolysaccharides results in increased phosphorylation of STAT1 protein] (PMID 21972936)
- daidzein inhibits the reaction [Lipopolysaccharides results in increased expression of TNF mRNA] (PMID 21945492)
- daidzein inhibits the reaction [Lipopolysaccharides results in increased expression of TNF protein] (PMID 21945492)
- [Genistein co-treated with daidzein] inhibits the reaction [Tetradecanoylphorbol Acetate results in increased expression of TNF protein] (PMID 22981962)

Effects on cell and tissue processes:
- daidzein results in increased apoptotic cell clearance, in Macrophages, Cell Line, Tumor (PMID 24859791)
- TGM2 mutant form inhibits the reaction [daidzein results in increased apoptotic cell clearance], in Macrophages, Cell Line, Tumor (PMID 24859791)
- daidzein affects apoptotic process, in Cerebral Cortex (PMID 39425453)
- daidzein inhibits the reaction [Hydrogen Peroxide affects cell death in response to hydrogen peroxide], in Myoblasts, Cell Line (PMID 23526725)
- Fulvestrant inhibits the reaction [daidzein inhibits the reaction [Hydrogen Peroxide affects cell death in response to hydrogen peroxide]], in Myoblasts, Cell Line (PMID 23526725)
- SOD2 protein affects the reaction [daidzein inhibits the reaction [Hydrogen Peroxide affects cell death in response to hydrogen peroxide]], in Myoblasts, Cell Line (PMID 23526725)
- 2-chloro-5-nitrobenzanilide inhibits the reaction [daidzein promotes the reaction [[1-Methyl-3-isobutylxanthine co-treated with Dexamethasone co-treated with INS protein] results in increased fat cell differentiation]], in 3T3-L1 Cells (PMID 30920877)
- 2-chloro-5-nitrobenzanilide inhibits the reaction [[daidzein promotes the reaction [[1-Methyl-3-isobutylxanthine co-treated with Dexamethasone co-treated with INS protein] results in increased fat cell differentiation]] which results in increased expression of FABP4 mRNA], in 3T3-L1 Cells (PMID 30920877)
- 2-chloro-5-nitrobenzanilide inhibits the reaction [[daidzein promotes the reaction [[1-Methyl-3-isobutylxanthine co-treated with Dexamethasone co-treated with INS protein] results in increased fat cell differentiation]] which results in increased expression of PCK1 mRNA], in 3T3-L1 Cells (PMID 30920877)
- 2-chloro-5-nitrobenzanilide inhibits the reaction [[daidzein promotes the reaction [[1-Methyl-3-isobutylxanthine co-treated with Dexamethasone co-treated with INS protein] results in increased fat cell differentiation]] which results in increased expression of PLAAT3 mRNA], in 3T3-L1 Cells (PMID 30920877)
- daidzein promotes the reaction [[1-Methyl-3-isobutylxanthine co-treated with Dexamethasone co-treated with INS protein] results in increased fat cell differentiation], in 3T3-L1 Cells (PMID 30920877)
- [daidzein promotes the reaction [[1-Methyl-3-isobutylxanthine co-treated with Dexamethasone co-treated with INS protein] results in increased fat cell differentiation]] which results in increased expression of FABP4 mRNA, in 3T3-L1 Cells (PMID 30920877)
- [daidzein promotes the reaction [[1-Methyl-3-isobutylxanthine co-treated with Dexamethasone co-treated with INS protein] results in increased fat cell differentiation]] which results in increased expression of PCK1 mRNA, in 3T3-L1 Cells (PMID 30920877)
- [daidzein promotes the reaction [[1-Methyl-3-isobutylxanthine co-treated with Dexamethasone co-treated with INS protein] results in increased fat cell differentiation]] which results in increased expression of PLAAT3 mRNA, in 3T3-L1 Cells (PMID 30920877)
- PPARG protein affects the reaction [[daidzein promotes the reaction [[1-Methyl-3-isobutylxanthine co-treated with Dexamethasone co-treated with INS protein] results in increased fat cell differentiation]] which results in increased expression of FABP4 mRNA], in 3T3-L1 Cells (PMID 30920877)
- PPARG protein affects the reaction [[daidzein promotes the reaction [[1-Methyl-3-isobutylxanthine co-treated with Dexamethasone co-treated with INS protein] results in increased fat cell differentiation]] which results in increased expression of PCK1 mRNA], in 3T3-L1 Cells (PMID 30920877)
- PPARG protein affects the reaction [[daidzein promotes the reaction [[1-Methyl-3-isobutylxanthine co-treated with Dexamethasone co-treated with INS protein] results in increased fat cell differentiation]] which results in increased expression of PLAAT3 mRNA], in 3T3-L1 Cells (PMID 30920877)
- daidzein affects glutathione metabolic process, in Brain (PMID 39425453)
- daidzein promotes the reaction [[1-Methyl-3-isobutylxanthine co-treated with Dexamethasone co-treated with INS protein] results in increased lipid droplet formation], in 3T3-L1 Cells (PMID 30920877)
- daidzein affects membrane lipid catabolic process, in Brain (PMID 39425453)
- daidzein affects negative regulation of cell population proliferation, in Myoblasts, Cell Line (PMID 23526725)
- Fulvestrant inhibits the reaction [daidzein affects negative regulation of cell population proliferation], in Myoblasts, Cell Line (PMID 23526725)
- SOD2 protein affects the reaction [daidzein affects negative regulation of cell population proliferation], in Myoblasts, Cell Line (PMID 23526725)
- [daidzein affects nitric oxide metabolic process] which affects the abundance of Nitric Oxide, in Brain (PMID 39425453)
- daidzein inhibits the reaction [[Hydrogen Peroxide affects nitric oxide metabolic process] which results in increased abundance of Nitric Oxide], in Hippocampus, Cell Line (PMID 39425453)
- daidzein inhibits the reaction [Lipopolysaccharides results in increased prostaglandin biosynthetic process], in Macrophages, Cell Line (PMID 21341175)
- daidzein affects regulation of blood-brain barrier permeability, in Blood-Brain Barrier (PMID 39425453)
- daidzein affects regulation of mitochondrial membrane potential, in Macrophages, Cell Line, Tumor (PMID 24859791)
- daidzein affects superoxide dismutase activity, in Brain (PMID 39425453)
